Organism: Bradyrhizobium sp. (strain ORS 278)

Member: Acyl carrier protein, gene acpP (BRADO3313), UniProt A4YT81
  Location: Cytoplasm
  Function: Carrier of the growing fatty acid chain in fatty acid biosynthesis.
  Evidence for the pathway: by sequence model
Member: 3-hydroxydecanoyl-[acyl-carrier-protein] dehydratase, gene fabA (BRADO0063), UniProt A4YJF9, EC 4.2.1.59, 5.3.3.14
  a (3R)-hydroxyacyl-[ACP] = a (2E)-enoyl-[ACP] + H2O [RHEA:13097]
  (3R)-hydroxydecanoyl-[ACP] = (2E)-decenoyl-[ACP] + H2O [RHEA:41860]
  (2E)-decenoyl-[ACP] = (3Z)-decenoyl-[ACP] [RHEA:23568]
  Location: Cytoplasm
  Evidence for the pathway: by sequence model
Member: Beta-ketoacyl-[acyl-carrier-protein] synthase III, gene fabH (BRADO4417), UniProt A4YW84, EC 2.3.1.180
  malonyl-[ACP] + acetyl-CoA + H(+) = 3-oxobutanoyl-[ACP] + CO2 + CoA [RHEA:12080]
  Location: Cytoplasm
  Evidence for the pathway: by sequence model

Pathway: fatty acid biosynthesis (lipid metabolism) in Bradyrhizobium sp. (strain ORS 278).
